1,4-dihydroxy-2-naphthoate biosynthesis in Oceanobacillus iheyensis (strain DSM 14371 / CIP 107618 / JCM 11309 / KCTC 3954 / HTE831)

Class: Quinol/quinone metabolism

Sub-pathway: 1,4-dihydroxy-2-naphthoate from chorismate
Step 2 of 7: 2-succinyl-5-enolpyruvyl-6-hydroxy-3-cyclohexene-1-carboxylate synthase, gene menD (OB2325), UniProt Q8CZD8, EC 2.2.1.9
  isochorismate + 2-oxoglutarate + H(+) = 5-enolpyruvoyl-6-hydroxy-2-succinyl-cyclohex-3-ene-1-carboxylate + CO2 [RHEA:25593]
  Cofactors: Mg(2+), Mn(2+), thiamine diphosphate
  Evidence for the pathway: by sequence model
Step 5 of 7: 2-succinylbenzoate--CoA ligase, gene menE (OB2322), UniProt Q8ENZ7, EC 6.2.1.26
  2-succinylbenzoate + ATP + CoA = 2-succinylbenzoyl-CoA + AMP + diphosphate [RHEA:17009]
  Function: Converts 2-succinylbenzoate (OSB) to 2-succinylbenzoyl-CoA (OSB-CoA).
  Evidence for the pathway: by sequence model
